L-fuculokinase (fucK, UniProt P11553)

Organism: Escherichia coli K-12
EC: 2.7.1.51

Function:
Involved in phosphotransferase activity, alcohol group as acceptor. ATP + L-fuculose = ADP + L-fuculose 1- phosphate.

Reactions catalysed:
Adenosine triphosphate + L-fuculose => L-fuculose 1-phosphate + Adenosine diphosphate + Hydrogen Ion
D-Ribulose + Adenosine triphosphate => Adenosine diphosphate + Hydrogen Ion + D-Ribulose-1-phosphate
D-Ribulose + Adenosine triphosphate => D-Ribulose-1-phosphate + Adenosine monophosphate + Hydrogen Ion